# CHERP
Organism: Homo sapiens
Identifier: Q8IWX8
Protein name: Calcium homeostasis endoplasmic reticulum protein

Regulation collected from pathway and interaction resources:
1. Binding partners, no direction known: U2AF2 [IntAct, Lit-BM-17; PMID 22365833]; WBP4 [DOMINO, SPIKE; PMID 16055720]

Intercellular roles and location: intracellular